MNXR183449: S-adenosyl-L-methionine:tRNA(Phe) {7-[(3S)-3-amino-3-carboxypropyl]wyosine37-O}-methyltransferase

Reaction: S-adenosyl-L-homocysteine (MNXM1102167) + 7-[(3S)-3-Amino-3-(methoxycarbonyl)propyl]wyosine in tRNA(Phe) (MNXM744126) = S-adenosyl-L-methionine (MNXM1363767) + 7-[(3S)-(3-Amino-3-carboxypropyl)]wyosine in tRNA(Phe) (MNXM744125)
Not balanced or not checked.
Compounds:
- S-adenosyl-L-homocysteine (MNXM1102167; chebi:57856), C14H20N6O5S, charge 0, SMILES NC1=NC=NC2=C1N=CN2[C@@H]1O[C@H](CSCC[C@H]([NH3+])C(=O)[O-])[C@@H](O)[C@H]1O
- 7-[(3S)-3-Amino-3-(methoxycarbonyl)propyl]wyosine in tRNA(Phe) (MNXM744126; seedM:cpd31261)
- S-adenosyl-L-methionine (MNXM1363767; chebi:59789), C15H23N6O5S, charge 1, SMILES C[S+](CC[C@H]([NH3+])C(=O)[O-])C[C@H]1O[C@@H](N2C=NC3=C2N=CN=C3N)[C@H](O)[C@@H]1O
- 7-[(3S)-(3-Amino-3-carboxypropyl)]wyosine in tRNA(Phe) (MNXM744125; seedM:cpd31254)
EC numbers: 2.1.1.290 (tRNA(Phe) [7-(3-amino-3-carboxypropyl)wyosine(37)-O]-methyltransferase)

The same reaction in each source database:
- ModelSEED rxn40342 (S-adenosyl-L-methionine:tRNA(Phe) {7-[(3S)-3-amino-3-carboxypropyl]wyosine37-O}-methyltransferase): S-Adenosyl-L-methionine + 7-[(3S)-(3-Amino-3-carboxypropyl)]wyosine in tRNA(Phe) = S-Adenosyl-homocysteine + 7-[(3S)-3-Amino-3-(methoxycarbonyl)propyl]wyosine in tRNA(Phe)
